Caption: Plausible reaction pathway of the Huisgen cycloaddtion.
Paper: Mechanochemical Approach towards Multi-Functionalized 1,2,3-Triazoles and Anti-Seizure Drug Rufinamide Analogs Using Copper Beads. Dhananjay Bhattacherjee, et al. Molecules. 2022 Nov;27(22):7784. PMC9693609, F5
Pathway figure: Mechanochemical Approach towards Multi-Functionalized 1,2,3-Triazoles and Anti-Seizure Drug Rufinamide Analogs Using Copper Beads
